Automatic matches of the figure's words to Homo sapiens gene names (unchecked): SMAD3, SMAD2, JAK3

Caption: Mongersen, tofacitinib, filgotinib: mechanisms of action. The concentration of SMAD7 is decreased by accelerated degradation of its mRNA after binding to the single-stranded antisense oligonucleotide mongersen. The reduction of SMAD7 leads to less inhibition of the mainly anti-inflammatory signalling pathway of transforming growth factor (TGF)-β1. The Janus kinase (JAK) inhibitors tofacitinib and filgotinib suppress the proinflammatory response following several cytokine receptor interactions [interleukin (IL)-2, IL-7 and IL-10 are only a selection].
Paper: Emerging oral targeted therapies in inflammatory bowel diseases: opportunities and challenges. Marcel Vetter, et al. Therap Adv Gastroenterol. 2017 Oct;10(10):773-790. PMC5638182, Figure 2
Pathway figure: Mongersen, tofacitinib, filgotinib: mechanisms of action
